Reaction: GDP (MNXM1103285) + H(+) (MNXM1) + 2-O-(beta-D-Mannosyl-(1->2)-beta-D-mannosyl)-bis(myo-inositol) 1,3'-phosphate (MNXM814736) = GDP-alpha-D-mannose (MNXM1104188) + 2-O-(beta-D-Mannosyl)-bis(myo-inositol) 1,3'-phosphate (MNXM814737)
Mass and charge balanced.
Compounds:
- GDP (MNXM1103285; chebi:58189), C10H12N5O11P2, charge -3, SMILES NC1=NC2=C(N=CN2[C@@H]2O[C@H](COP(=O)([O-])OP(=O)([O-])[O-])[C@@H](O)[C@H]2O)C(=O)N1
- H(+) (MNXM1; mnx:PROTON), H, charge 1, SMILES [H+]
- 2-O-(beta-D-Mannosyl-(1->2)-beta-D-mannosyl)-bis(myo-inositol) 1,3'-phosphate (MNXM814736; keggC:C22089), C24H43O24P, charge 0, SMILES O=P(O)(O[C@@H]1[C@H](O)[C@H](O)[C@@H](O)[C@H](O)[C@H]1O)O[C@@H]1[C@@H](O)[C@H](O)[C@@H](O)[C@H](O)[C@@H]1O[C@@H]1O[C@H](CO)[C@@H](O)[C@H](O)[C@@H]1O[C@@H]1O[C@H](CO)[C@@H](O)[C@H](O)[C@@H]1O
- GDP-alpha-D-mannose (MNXM1104188; chebi:57527), C16H23N5O16P2, charge -2, SMILES NC1=NC2=C(N=CN2[C@@H]2O[C@H](COP(=O)([O-])OP(=O)([O-])O[C@H]3O[C@H](CO)[C@@H](O)[C@H](O)[C@@H]3O)[C@@H](O)[C@H]2O)C(=O)N1
- 2-O-(beta-D-Mannosyl)-bis(myo-inositol) 1,3'-phosphate (MNXM814737; keggC:C22090), C18H33O19P, charge 0, SMILES O=P(O)(O[C@@H]1[C@H](O)[C@H](O)[C@@H](O)[C@H](O)[C@H]1O)O[C@@H]1[C@@H](O)[C@H](O)[C@@H](O)[C@H](O)[C@@H]1O[C@@H]1O[C@H](CO)[C@@H](O)[C@H](O)[C@@H]1O

The same reaction in each source database:
- KEGG: GDP-mannose + 2-O-(beta-D-Mannosyl)-bis(myo-inositol) 1,3'-phosphate <=> GDP + 2-O-(beta-D-Mannosyl-(1->2)-beta-D-mannosyl)-bis(myo-inositol) 1,3'-phosphate

Names: GDP-alpha-D-mannose:2-O-(beta-D-mannosyl)-bis(myo-inositol) 1,3'-phosphate 2-beta-D-mannosyltransferase; GDP-mannose:di-myo-inositol-1,3'-phosphate beta-1,2-mannosyltransferase
EC numbers: 2.4.1.361 (GDP-mannose:di-myo-inositol-1,3'-phosphate beta-1,2-mannosyltransferase)
Source identifiers: KEGG R12340
MetaNetX MNXR163787
